Kinetic measurements of one enzymatic reaction
Also curated for: Homo sapiens EC 1.1.1 With NAD(+) or NADP(+) as acceptor (PMID 23217327); Mus musculus EC 1.1.1 With NAD(+) or NADP(+) as acceptor (PMID 18167347); Homo sapiens EC 1.6.2.2 cytochrome-b5 reductase (PMID 9001360); Beta vulgaris EC 1.6.5.9 NADH:ubiquinone reductase (non-electrogenic) (PMID 16668682).

Reaction: NADH + H+ + Potassium ferricyanide <-> NAD+ + Reduced potassium ferricyanide (SABIO-RK)
MetaNetX Reaction: MNXR132872